Pathway figure: Upregulated nucleotide production and oxidative phosphorylation in Flcn‐deficient osteoclast precursors
Paper: Folliculin Regulates Osteoclastogenesis Through Metabolic Regulation. Masaya Baba, et al. J Bone Miner Res. 2018 Oct;33(10):1785-1798. PMC6220829, F5

Caption: Upregulated nucleotide production and oxidative phosphorylation in Flcn‐deficient osteoclast precursors. Comprehensive metabolome analysis was performed on siRNA transfected Raw264.7 cells by CE‐TOF/MS. Cells were transfected with siRNA followed by RANKL stimulation (40 ng/mL) after 24 hours of transfection and harvested after an additional 48 hours of culture. Amount of each metabolite was adjusted by cell number. Open bars indicate data of scramble siRNA transfected cells and closed bars indicate Flcn targeted siRNA transfected cells. Y axis indicates amol/cell. Data represent means ± SD (n = 3, unpaired t test: *p < 0.05, **p < 0.01, ***p < 0.001, ****p < 0.0001). Metabolites, including PRPP, which are produced by pentose phosphate pathway, were elevated in Flcn‐deficient cells. Purine nucleotides and adenosine were dramatically elevated in Flcn‐deficient cells.
